Pathway: UMP biosynthesis via de novo pathway
Organism: Yersinia pestis bv. Antiqua (strain Antiqua)

Class: Pyrimidine metabolism

Sub-pathway: (S)-dihydroorotate from bicarbonate
Step 2 of 3: Aspartate carbamoyltransferase catalytic subunit, gene pyrB (YPA_3715), UniProt Q1C1J5, EC 2.1.3.2
  carbamoyl phosphate + L-aspartate = N-carbamoyl-L-aspartate + phosphate + H(+) [RHEA:20013]
  Function: Catalyzes the condensation of carbamoyl phosphate and aspartate to form carbamoyl aspartate and inorganic phosphate, the committed step in the de novo pyrimidine nucleotide biosynthesis pathway.
  Evidence for the pathway: by sequence model
Step 3 of 3: Dihydroorotase, gene pyrC (YPA_1940), UniProt Q1C6L6, EC 3.5.2.3
  (S)-dihydroorotate + H2O = N-carbamoyl-L-aspartate + H(+) [RHEA:24296]
  Cofactors: Zn(2+)
  Function: Catalyzes the reversible cyclization of carbamoyl aspartate to dihydroorotate.
  Evidence for the pathway: by sequence model

Sub-pathway: orotate from (S)-dihydroorotate (quinone route)
Step 1 of 1: Dihydroorotate dehydrogenase (quinone), gene pyrD (YPA_0710), UniProt Q1CA44, EC 1.3.5.2
  (S)-dihydroorotate + a quinone = orotate + a quinol [RHEA:30187]
  Cofactors: FMN
  Location: Cell membrane; Peripheral membrane protein
  Function: Catalyzes the conversion of dihydroorotate to orotate with quinone as electron acceptor.
  Evidence for the pathway: by sequence model

Sub-pathway: UMP from orotate
Step 1 of 2: Orotate phosphoribosyltransferase, gene pyrE (YPA_3497), UniProt Q1C263, EC 2.4.2.10
  orotidine 5'-phosphate + diphosphate = orotate + 5-phospho-alpha-D-ribose 1-diphosphate [RHEA:10380]
  Cofactors: Mg(2+)
  Function: Catalyzes the transfer of a ribosyl phosphate group from 5-phosphoribose 1-diphosphate to orotate, leading to the formation of orotidine monophosphate (OMP).
  Evidence for the pathway: by sequence model
Step 2 of 2: Orotidine 5'-phosphate decarboxylase, gene pyrF (YPA_1587), UniProt Q1C7L9, EC 4.1.1.23
  orotidine 5'-phosphate + H(+) = UMP + CO2 [RHEA:11596]
  Function: Catalyzes the decarboxylation of orotidine 5'-monophosphate (OMP) to uridine 5'-monophosphate (UMP).
  Evidence for the pathway: by sequence model
